Category: Urine (part 1 of 2)
Organism: Homo sapiens
Source: Vesiclepedia, tissue

Members (4998):
- 2, A1BG, A2M, A2ML1, AAAS, AACS, AAK1, AAR2, AARS1, AARSD1, AASDHPPT, AATF, ABAT, ABCA12, ABCA13, ABCA5, ABCA7, ABCA9, ABCB1, ABCB11, ABCB4, ABCB6, ABCC10, ABCC11, ABCC2, ABCC4, ABCC9, ABCD1, ABCD4, ABCE1, ABCF1, ABCF2, ABHD14A, ABHD14B, ABHD17A, ABHD17B, ABHD17C, ABHD8, ABI1, ABI2, ABI3BP, ABL1, ABO, ABR, ABRACL, ABT1, ACAA1, ACAA2, ACACA, ACADM
- ACADSB, ACADVL, ACAP2, ACAT1, ACAT2, ACD, ACE, ACE2, ACLY, ACMSD, ACO1, ACO2, ACOT1, ACOT11, ACOT7, ACOX1, ACP1, ACP2, ACP3, ACP5, ACP6, ACSL1, ACSL3, ACSL4, ACSL6, ACSM1, ACSM2A, ACSM6, ACTA1, ACTA2, ACTB, ACTBL2, ACTC1, ACTG1, ACTG2, ACTN1, ACTN4, ACTR1A, ACTR1B, ACTR2, ACTR3, ACTR8, ACVR1B, ACY1, ACY3, ADAM10, ADAM12, ADAM29, ADAM9, ADAMTS1
- ADAMTS12, ADAMTS19, ADAMTS2, ADAMTS4, ADAMTS5, ADAMTSL2, ADAR, ADCY1, ADCY10, ADCY3, ADCY5, ADD1, ADD3, ADGB, ADGRA1, ADGRF1, ADGRF5, ADGRG1, ADGRG2, ADGRL1, ADGRL2, ADGRV1, ADH1C, ADH5, ADH6, ADH7, ADIRF, ADK, ADNP2, ADO, ADRM1, ADSL, ADSS2, AFAP1, AFAP1L2, AFDN, AFF3, AFF4, AFM, AFP, AGAP2, AGBL3, AGFG2, AGL, AGMAT, AGO1, AGPAT1, AGRN, AGT, AGTRAP
- AHCTF1, AHCY, AHCYL1, AHCYL2, AHNAK, AHNAK2, AHSA1, AHSG, AIDA, AIF1L, AIFM1, AIFM2, AIMP2, AK1, AK2, AK4, AKAP1, AKAP11, AKAP12, AKAP14, AKAP3, AKAP4, AKAP7, AKAP9, AKR1A1, AKR1B1, AKR1B10, AKR1C1, AKR1C2, AKR1C3, AKR1E2, AKR7A2, AKR7A3, AKT2, ALAD, ALB, ALCAM, ALDH16A1, ALDH1A1, ALDH1A3, ALDH1B1, ALDH1L1, ALDH1L2, ALDH2, ALDH3A1, ALDH3A2, ALDH3B1, ALDH6A1, ALDH7A1, ALDH8A1
- ALDH9A1, ALDOA, ALDOB, ALDOC, ALK, ALOX12, ALOX12B, ALOX15B, ALOX5, ALPI, ALPK2, ALPL, ALPP, ALYREF, AMBP, AMER1, AMIGO2, AMN, AMPD2, AMPD3, AMY1A, AMY1B, AMY1C, AMY2A, AMY2B, ANAPC2, ANGPTL1, ANGPTL2, ANGPTL6, ANGPTL7, ANK1, ANK2, ANK3, ANKFY1, ANKIB1, ANKRD11, ANKRD12, ANKRD13A, ANKRD2, ANKRD24, ANKRD26, ANKRD30B, ANKRD36, ANKRD50, ANKRD53, ANKRD62, ANKRD7, ANKS1A, ANLN, ANO6
- ANO7, ANP32A, ANPEP, ANXA1, ANXA10, ANXA11, ANXA13, ANXA2, ANXA3, ANXA4, ANXA5, ANXA6, ANXA7, ANXA8, ANXA8L1, ANXA9, AOC1, AOC3, AOX1, AP1B1, AP1G1, AP1G2, AP1M1, AP1M2, AP2A1, AP2A2, AP2B1, AP2M1, AP2S1, AP3B1, AP3D1, AP3M1, AP4M1, APAF1, APC, APC2, APCS, APEH, APEX1, APEX2, APLP2, APOA1, APOA2, APOA4, APOA5, APOB, APOC1, APOC3, APOD, APOE
- APOH, APOM, APP, APPL1, APPL2, APRT, APTX, AQP1, AQP2, AQP5, AQP7, ARAF, ARC, ARCN1, ARF1, ARF3, ARF4, ARF5, ARF6, ARFGEF1, ARFGEF2, ARFIP1, ARG1, ARHGAP1, ARHGAP10, ARHGAP12, ARHGAP18, ARHGAP20, ARHGAP21, ARHGAP27, ARHGAP29, ARHGAP33, ARHGAP35, ARHGAP39, ARHGAP5, ARHGAP6, ARHGDIA, ARHGDIB, ARHGEF1, ARHGEF10L, ARHGEF12, ARHGEF16, ARHGEF19, ARHGEF26, ARHGEF37, ARHGEF40, ARHGEF6, ARID1A, ARID4A, ARID5B
- ARL13B, ARL15, ARL2, ARL3, ARL6, ARL8A, ARL8B, ARMC3, ARMC5, ARMC9, ARMCX2, ARMCX5, ARMH3, ARMT1, ARPC1A, ARPC1B, ARPC2, ARPC3, ARPC4, ARPC5, ARPC5L, ARPIN, ARRB1, ARRDC1, ARRDC3, ARSA, ARSB, ARSD, ARSF, ARSL, ART3, ASAH1, ASAP2, ASCC3, ASH1L, ASIC4, ASL, ASMTL, ASPA, ASPDH, ASPH, ASPM, ASPSCR1, ASS1, ASXL2, ATAD2, ATAD2B, ATAD5, ATG2A, ATG3
- ATG4B, ATIC, ATL1, ATL3, ATOX1, ATP11A, ATP12A, ATP13A3, ATP1A1, ATP1A3, ATP1B1, ATP1B3, ATP2A1, ATP2A2, ATP2A3, ATP2B1, ATP2B4, ATP4A, ATP5F1A, ATP5F1B, ATP5F1C, ATP5MF, ATP5MG, ATP5MK, ATP5PB, ATP5PD, ATP5PO, ATP6AP1, ATP6AP2, ATP6V0A1, ATP6V0A4, ATP6V0C, ATP6V0D1, ATP6V0D2, ATP6V1A, ATP6V1B1, ATP6V1B2, ATP6V1C1, ATP6V1C2, ATP6V1D, ATP6V1E1, ATP6V1E2, ATP6V1F, ATP6V1G1, ATP6V1G3, ATP6V1H, ATP7A, ATP8A1, ATP8B1, ATP9A
- ATRN, ATRX, ATXN10, AURKB, AUTS2, AVL9, AXIN1, AXL, AZGP1, AZU1, B2M, B3GNT2, B3GNT8, B4GALT1, B4GALT3, B4GALT4, B4GAT1, BABAM2, BACE2, BACH2, BAG1, BAG3, BAG5, BAG6, BAIAP2, BAIAP2L1, BANF1, BASP1, BAX, BAZ1B, BBOX1, BBS1, BBS2, BBS9, BCAM, BCAN, BCAP31, BCAS1, BCCIP, BCL2L12, BCL9L, BCLAF1, BCOR, BCR, BDH1, BDH2, BDKRB2, BDP1, BEND5, BEND7
- BGN, BHMT, BHMT2, BICC1, BID, BIN1, BIN3, BIRC6, BLM, BLMH, BLNK, BLVRA, BLVRB, BMP15, BMP2K, BMPR1A, BMS1, BNC1, BNIPL, BOLA2, BPGM, BPI, BPIFB1, BPIFB2, BPNT1, BPTF, BRAF, BRAP, BRAT1, BRCA2, BRD1, BRD4, BRI3, BRK1, BROX, BRPF1, BRWD1, BSG, BSPRY, BST1, BST2, BTAF1, BTBD7, BTD, BTG2, BTG3, BUB1B, BZW1, C10orf90, C11orf52
- C11orf54, C12orf57, C16orf87, C16orf89, C19orf18, C19orf73, C1QA, C1QB, C1QC, C1QTNF4, C1QTNF5, C1R, C1RL, C1S, C1orf226, C2, C2orf74, C3, C4A, C4B, C4BPA, C4BPB, C5, C6, C6orf120, C6orf132, C7, C8A, C8B, C8G, C9, CA1, CA12, CA2, CA4, CAB39, CAB39L, CACNA1A, CACNA1C, CACNA1F, CACNA2D1, CACNA2D2, CACYBP, CAD, CADM4, CADPS, CADPS2, CALB1, CALB2, CALHM5
- CALM1, CALM2, CALM3, CALML3, CALR, CAMK2D, CAMK2G, CAMK4, CAMLG, CAMP, CAND1, CAND2, CANT1, CANX, CAP1, CAPG, CAPN1, CAPN15, CAPN2, CAPN5, CAPN6, CAPN7, CAPNS1, CAPS, CAPS2, CAPSL, CAPZA1, CAPZA2, CAPZB, CARHSP1, CARMIL3, CARNS1, CARS1, CASKIN1, CASKIN2, CASP1, CASP14, CASP2, CAST, CASTOR1, CAT, CBFA2T2, CBR1, CBR3, CBX2, CBX8, CC2D1A, CC2D1B, CC2D2A, CCDC106
- CCDC12, CCDC121, CCDC127, CCDC146, CCDC152, CCDC158, CCDC171, CCDC175, CCDC191, CCDC198, CCDC22, CCDC25, CCDC33, CCDC40, CCDC57, CCDC60, CCDC66, CCDC7, CCDC73, CCDC81, CCDC86, CCDC88B, CCDC91, CCL15, CCL20, CCM2, CCN3, CCN5, CCNE2, CCNY, CCNYL1, CCP110, CCSER1, CCT2, CCT3, CCT4, CCT5, CCT6A, CCT7, CCT8, CCZ1, CCZ1B, CD109, CD14, CD151, CD177, CD200, CD24, CD248, CD274
- CD276, CD2AP, CD300LG, CD36, CD38, CD44, CD46, CD47, CD55, CD59, CD5L, CD63, CD81, CD82, CD84, CD9, CDC25B, CDC37, CDC42, CDC42BPA, CDC42BPB, CDC42SE1, CDC42SE2, CDC5L, CDC73, CDCA3, CDH1, CDH11, CDH13, CDH15, CDH16, CDH19, CDH23, CDHR2, CDHR5, CDK1, CDK12, CDK13, CDK14, CDK16, CDK18, CDK5, CDK5RAP2, CDK6, CDK9, CDKL5, CDR2, CDS2, CDY1, CDYL
- CEACAM1, CEACAM5, CEACAM6, CEACAM7, CEACAM8, CEL, CELSR2, CEMIP, CEMIP2, CENPF, CENPT, CEP104, CEP128, CEP135, CEP152, CEP162, CEP170, CEP250, CEP290, CEP350, CERT1, CES2, CETP, CFAP100, CFAP157, CFAP20, CFAP221, CFAP44, CFAP46, CFAP47, CFAP58, CFAP61, CFAP70, CFB, CFD, CFH, CFHR1, CFHR2, CFHR3, CFI, CFL1, CFL2, CHAMP1, CHAT, CHCHD3, CHD1, CHD2, CHD6, CHD7, CHI3L1
- CHKA, CHKB, CHL1, CHML, CHMP1A, CHMP1B, CHMP2A, CHMP2B, CHMP3, CHMP4A, CHMP4B, CHMP4C, CHMP5, CHMP6, CHMP7, CHP1, CHRM1, CHRM2, CHRNA10, CHST3, CHTF8, CHUK, CIAPIN1, CIB1, CILK1, CILP, CILP2, CIT, CKAP2L, CKAP4, CKAP5, CKB, CKMT1A, CLASP2, CLCA1, CLCA4, CLCF1, CLCN5, CLCN7, CLDN10, CLDN14, CLDN18, CLDN19, CLDN2, CLDN23, CLDN3, CLDN5, CLDN8, CLEC14A, CLEC18A
- CLEC3B, CLIC1, CLIC3, CLIC4, CLIC5, CLIC6, CLINT1, CLIP1, CLN3, CLN5, CLPX, CLRN3, CLSTN2, CLTC, CLTRN, CLU, CLUAP1, CLVS2, CMBL, CMPK1, CMTR1, CMYA5, CNBP, CNDP2, CNFN, CNGA1, CNKSR1, CNKSR2, CNKSR3, CNN2, CNN3, CNNM2, CNNM3, CNP, CNTFR, CNTLN, CNTN1, CNTN5, COASY, COBL, COBLL1, COCH, COL11A1, COL12A1, COL14A1, COL15A1, COL16A1, COL17A1, COL18A1, COL1A1
- COL1A2, COL21A1, COL28A1, COL2A1, COL4A2, COL4A6, COL6A1, COL6A2, COL6A3, COL6A6, COL7A1, COL8A1, COL9A2, COLEC12, COMP, COMT, COPA, COPB1, COPB2, COPE, COPG1, COPG2, COPS2, COPS3, COPS4, COPS5, COPS6, COPS7A, COPS8, CORO1A, CORO1B, CORO1C, CORO7, COTL1, COX4I1, COX5A, CP, CPA4, CPAMD8, CPB2, CPD, CPE, CPM, CPN1, CPN2, CPNE1, CPNE2, CPNE3, CPNE4, CPNE5
- CPNE6, CPNE7, CPNE8, CPPED1, CPQ, CPSF3, CPSF7, CPT1B, CPT2, CPTP, CPVL, CPXM2, CR1, CRABP1, CRABP2, CRACR2A, CRADD, CRB2, CRB3, CRCT1, CREB5, CREG1, CRHR2, CRIM1, CRIP2, CRISP3, CRISPLD1, CRISPLD2, CRK, CRKL, CRNN, CROCC, CROT, CRTAC1, CRTC2, CRYAA, CRYAB, CRYBB2, CRYBG1, CRYBG2, CRYBG3, CRYL1, CRYM, CRYZ, CRYZL1, CS, CSE1L, CSF1, CSF3R, CSGALNACT1
- CSK, CSMD1, CSMD3, CSNK1A1, CSNK1D, CSNK1E, CSNK1G1, CSNK1G2, CSNK1G3, CSNK2A2, CSPG4, CSPP1, CSRNP1, CSRP1, CST3, CST4, CST6, CSTA, CSTB, CTBS, CTDP1, CTDSP1, CTDSPL, CTH, CTNNA1, CTNNB1, CTNND1, CTNS, CTPS1, CTPS2, CTR9, CTSA, CTSB, CTSC, CTSD, CTSG, CTSH, CTSL, CTSZ, CTTN, CTTNBP2NL, CUBN, CUL1, CUL2, CUL3, CUL4A, CUL4B, CUL5, CUTA, CUX1
- CUX2, CXADR, CXCL12, CXXC1, CYB561, CYB5A, CYB5R3, CYBA, CYBB, CYBRD1, CYC1, CYFIP1, CYFIP2, CYLC2, CYP1A1, CYP2D6, CYP46A1, CYP4A11, CYP7B1, CYRIA, CYRIB, CYS1, CYSRT1, CYSTM1, CYTH2, CYTH4, DAAM1, DAAM2, DAB2, DACT1, DAD1, DAG1, DARS1, DAXX, DAZAP1, DAZAP2, DBF4, DBI, DBNL, DCAF1, DCAF15, DCD, DCDC1, DCDC2, DCHS1, DCLK1, DCN, DCTN1, DCTN2, DCTN4
- DCUN1D1, DCUN1D2, DCX, DCXR, DDAH1, DDAH2, DDB1, DDC, DDI2, DDOST, DDR1, DDR2, DDRGK1, DDT, DDX1, DDX11, DDX17, DDX18, DDX19A, DDX19B, DDX27, DDX39B, DDX3X, DDX3Y, DDX41, DDX46, DDX49, DDX5, DDX6, DDX60, DDX60L, DECR1, DEFA1B, DEFA3, DEFB1, DENND2C, DENND2D, DENND4A, DENND4C, DENND5A, DERA, DERL1, DFFA, DGKH, DGKI, DHCR7, DHRS1, DHRS11, DHRS2, DHRS4
- DHX16, DHX29, DHX30, DHX34, DHX57, DHX9, DIAPH1, DIDO1, DIP2A, DIP2B, DIP2C, DKK4, DLC1, DLD, DLG1, DLG2, DLG5, DLGAP1, DLGAP4, DLL4, DLST, DMBT1, DMD, DMKN, DMPK, DMXL1, DMXL2, DNAAF10, DNAH1, DNAH10, DNAH11, DNAH12, DNAH14, DNAH2, DNAH3, DNAH5, DNAH6, DNAH7, DNAH8, DNAH9, DNAI3, DNAJA1, DNAJA2, DNAJB1, DNAJB2, DNAJB6, DNAJC10, DNAJC11, DNAJC13, DNAJC19
- DNAJC3, DNAJC5, DNAJC7, DNASE1, DNASE1L1, DNASE2, DNM1, DNM1L, DNM2, DNPEP, DNPH1, DOCK1, DOCK10, DOCK11, DOCK2, DOCK5, DOCK6, DOCK7, DOCK8, DOCK9, DOK2, DONSON, DOP1B, DPEP1, DPH5, DPP10, DPP3, DPP4, DPP6, DPP7, DPP9, DPT, DPYD, DPYS, DPYSL2, DPYSL3, DRC3, DRC7, DRG1, DRG2, DSC1, DSC2, DSC3, DSE, DSG1, DSG2, DSG3, DSN1, DSP, DST
- DSTN, DSTYK, DTX2, DTX4, DUOX1, DUOX2, DUSP23, DUSP26, DUSP29, DUSP3, DUSP9, DYNC1H1, DYNC1LI1, DYNC1LI2, DYNC2H1, DYNC2I1, DYNLL1, DYNLL2, DYNLRB1, DYNLRB2, DYRK2, DYRK3, DYRK4, DYSF, DZIP3, ECE1, ECH1, ECHDC1, ECHS1, ECI1, ECM1, ECPAS, EDF1, EDIL3, EDN1, EDNRA, EEA1, EEF1A1, EEF1A2, EEF1B2, EEF1D, EEF1E1, EEF1G, EEF2, EEIG1, EFCAB6, EFEMP1, EFEMP2, EFHD2, EFNB1
- EFR3A, EGF, EGFL6, EGFL7, EGFR, EHD1, EHD2, EHD3, EHD4, EHHADH, EHMT1, EIF1, EIF2A, EIF2B1, EIF2D, EIF2S1, EIF3A, EIF3B, EIF3C, EIF3D, EIF3E, EIF3F, EIF3H, EIF3K, EIF3M, EIF4A1, EIF4A2, EIF4A3, EIF4B, EIF4ENIF1, EIF4G1, EIF4G2, EIF4H, EIF5, EIF5A, EIF5B, EIF6, ELAC1, ELAC2, ELANE, ELF2, ELL, ELMO3, ELOA, ELOA2, ELOC, EMC2, EME2, EML2, EML3
- EML5, ENAH, ENDOD1, ENDOU, ENGASE, ENO1, ENO2, ENO3, ENOPH1, ENOSF1, ENPEP, ENPP1, ENPP2, ENPP3, ENPP4, ENPP6, ENPP7, ENTPD2, ENTPD3, ENTPD6, EP300, EP400, EPB41, EPB41L2, EPB41L4A, EPCAM, EPDR1, EPG5, EPHA1, EPHA10, EPHA2, EPHA8, EPHB2, EPHB3, EPHB4, EPHB6, EPHX1, EPHX2, EPN1, EPN3, EPPK1, EPRS1, EPS15L1, EPS8, EPS8L1, EPS8L2, EPX, ERAP1, ERAP2, ERBB2
- ERBB4, ERC1, ERC2, ERCC4, ERCC5, ERCC6, ERLIN1, ERLIN2, ERMN, ERMP1, ERO1A, ERP29, ERP44, ERRFI1, ESAM, ESCO1, ESCO2, ESD, ESPL1, ESR1, ESYT2, ESYT3, ETF1, ETFA, ETFB, ETHE1, EVA1B, EVC, EVPL, EXOC1, EXOC2, EXOC3, EXOC4, EXOC5, EXOC6, EXOC6B, EXOC7, EXOC8, EXT1, EXT2, EXTL2, EYS, EZH2, EZR, F11, F12, F13A1, F2, F2R, F3
- F8A3, F9, FAAH2, FABP1, FABP3, FABP4, FABP5, FAH, FAHD2A, FAM111B, FAM114A1, FAM120A, FAM131B, FAM135A, FAM13C, FAM151A, FAM161B, FAM168B, FAM169BP, FAM171A1, FAM174A, FAM177A1, FAM178B, FAM181A, FAM184A, FAM184B, FAM186A, FAM186B, FAM193B, FAM209A, FAM20C, FAM220A, FAM234A, FAM3B, FAM3C, FAM47B, FAM81A, FAM83F, FAM83H, FAM91A1, FAN1, FANCB, FANCD2, FANCI, FANCM, FARSB, FASN, FAT1, FAT2, FAT3
- FAT4, FBL, FBLN1, FBLN2, FBLN5, FBLN7, FBN1, FBN2, FBP1, FBP2, FBXO2, FBXO5, FCGBP, FCGR3A, FCGR3B, FCHO2, FCN2, FCSK, FDPS, FER, FERMT1, FERMT2, FERRY3, FETUB, FGA, FGB, FGD4, FGD5, FGD6, FGF11, FGF13, FGF17, FGFR1, FGFR2, FGFR3, FGG, FGGY, FGL1, FGL2, FH, FHAD1, FHIT, FHL2, FHL5, FHOD3, FIGNL1, FILIP1, FKBP15, FKBP1A, FKBP4
- FKBP5, FLG, FLG2, FLII, FLNA, FLNB, FLNC, FLOT1, FLOT2, FLRT2, FLRT3, FLT3, FLT4, FLVCR2, FMN1, FMN2, FMNL1, FMOD, FN1, FN3K, FN3KRP, FNBP1L, FNDC1, FNTA, FOLH1, FOLR1, FOXE1, FOXS1, FREM1, FREM2, FRK, FRMPD1, FRMPD4, FRY, FRYL, FSCN1, FSIP1, FSTL1, FSTL4, FTCD, FTH1, FTL, FUCA1, FUCA2, FUS, FUT6, FUZ, FXYD2, FYB2, FYCO1
- FYN, G3BP1, G3BP2, G6PD, GAA, GABARAPL1, GABRA5, GABRB2, GABRD, GABRR3, GAK, GAL3ST1, GALC, GALE, GALK1, GALK2, GALM, GALNS, GALNT1, GALNT10, GALNT16, GALNT18, GALNT2, GALNT3, GALNT4, GALNT6, GALNT7, GALT, GAMT, GAN, GANAB, GAPDH, GAPDHS, GAPVD1, GARS1, GART, GAS6, GATD1, GATM, GBA1, GBE1, GBF1, GBP1, GBP6, GC, GCA, GCC2, GCLC, GCN1, GCNA
- GDA, GDF15, GDF2, GDF5, GDF7, GDI1, GDI2, GDPD2, GDPD3, GEM, GEMIN4, GET3, GFAP, GFM2, GFOD2, GFPT1, GFRA1, GFUS, GGA1, GGA2, GGACT, GGCT, GGCX, GGH, GGT1, GGT6, GGTLC1, GGTLC2, GHDC, GHITM, GID8, GIPC1, GIPC2, GJA1, GK, GK2, GLA, GLB1, GLCE, GLG1, GLIPR2, GLMP, GLO1, GLOD4, GLRX, GLRX3, GLS2, GLTP, GLUD1, GLUL
- GLYAT, GLYCTK, GM2A, GMDS, GMFB, GMPPA, GMPPB, GMPR2, GNA11, GNA13, GNA14, GNA15, GNAI1, GNAI2, GNAI3, GNAL, GNAO1, GNAQ, GNAS, GNAT1, GNAT2, GNAT3, GNAZ, GNB1, GNB2, GNB3, GNB4, GNE, GNG10, GNG12, GNG4, GNG5, GNG7, GNL1, GNL2, GNMT, GNPDA1, GNPNAT1, GNPTG, GNS, GOLGA3, GOLGA4, GOLGA7, GOLGA8J, GOLGB1, GOLIM4, GOLM1, GOLPH3, GOLPH3L, GON4L
- GORAB, GOT1, GOT1L1, GOT2, GP1BA, GP2, GP5, GP6, GPATCH1, GPATCH2, GPATCH8, GPC1, GPC3, GPC4, GPC6, GPCPD1, GPD1, GPD1L, GPHN, GPI, GPLD1, GPM6A, GPNMB, GPR101, GPR108, GPR155, GPR157, GPR158, GPR179, GPR19, GPRASP3, GPRC5A, GPRC5B, GPRC5C, GPS1, GPSM1, GPT, GPX1, GPX3, GPX4, GRAMD1C, GRB14, GRB2, GRB7, GRHPR, GRID1, GRIK5, GRIP2, GRIPAP1, GRK4
- GRK6, GRN, GRTP1, GSDMA, GSDMD, GSE1, GSK3A, GSK3B, GSN, GSPT1, GSR, GSS, GSTA1, GSTA2, GSTA3, GSTA5, GSTCD, GSTK1, GSTM1, GSTM2, GSTM3, GSTM4, GSTM5, GSTO1, GSTO2, GSTP1, GSTT1, GSTT2, GSTT2B, GTF2H1, GTF3C1, GTF3C5, GTPBP1, GTPBP2, GUCA2A, GUCA2B, GULP1, GUSB, GYG1, GYS1, GZMK, H1-0, H1-2, H1-3, H1-4, H1-5, H1-7, H1-8, H2AC1, H2AC12
- H2AC18, H2AC20, H2AC21, H2AC4, H2AX, H2AZ1, H2AZ2, H2BC11, H2BC12, H2BC13, H2BC18, H2BC21, H2BC3, H2BC5, H2BC7, H2BW2, H3-3A, H3-4, H3-5, H3C11, H3C15, H4C4, H4C7, H6PD, HAAO, HACD1, HADH, HADHA, HADHB, HAGH, HAL, HAO2, HAPLN1, HARS1, HAS3, HASPIN, HAUS5, HAVCR2, HBA2, HBB, HBD, HBE1, HBG1, HBG2, HBM, HBS1L, HBZ, HCK, HDAC11, HDAC6
- HDAC9, HDDC2, HDHD2, HEBP1, HEBP2, HECTD1, HECTD3, HECTD4, HELQ, HERC2, HEXA, HEXB, HGD, HGF, HGS, HGSNAT, HIBCH, HIC2, HID1, HINT1, HINT3, HIP1R, HIVEP3, HK1, HK2, HK3, HLA-A, HLA-B, HLA-C, HLA-DMB, HLA-DRA, HLA-DRB1, HLA-E, HLTF, HMCN1, HMGB1, HMGB3, HMGCS1, HMGCS2, HMGN3, HMGXB3, HMMR, HMOX1, HMOX2, HNMT, HNRNPA0, HNRNPA1, HNRNPA2B1, HNRNPAB, HNRNPC
- HNRNPD, HNRNPDL, HNRNPF, HNRNPH1, HNRNPH2, HNRNPH3, HNRNPK, HNRNPL, HNRNPM, HNRNPU, HOGA1, HOMER1, HOOK3, HP, HP1BP3, HPCAL1, HPD, HPGD, HPN, HPR, HPRT1, HPX, HRAS, HRG, HRNR, HS2ST1, HS6ST2, HSD11B2, HSD17B10, HSD17B12, HSD17B2, HSD17B4, HSD17B6, HSDL2, HSF2BP, HSP90AA1, HSP90AB1, HSP90B1, HSPA12A, HSPA12B, HSPA13, HSPA1A, HSPA1B, HSPA1L, HSPA2, HSPA4, HSPA4L, HSPA5, HSPA6, HSPA8
- HSPA9, HSPB1, HSPD1, HSPE1, HSPG2, HSPH1, HTATIP2, HTATSF1, HTRA1, HTT, HUNK, HUWE1, HYAL1, HYDIN, HYI, HYOU1, IAH1, IARS1, IARS2, ICAM1, ICAM2, ICOSLG, IDE, IDH1, IDH2, IDI1, IDUA, IFI16, IFIT5, IFITM1, IFITM3, IFT140, IFT172, IFT27, IFT46, IFT52, IFT56, IFT57, IFT70B, IFT74, IFT80, IFT81, IFT88, IGF1R, IGF2, IGF2R, IGFALS, IGFBP2, IGFBP3, IGFBP6
- IGFBP7, IGFN1, IGLL5, IGSF10, IGSF8, IHO1, IKBKB, IKBKG, IKZF5, IL10RA, IL12RB1, IL17RC, IL18, IL18BP, IL1RAP, IL1RL2, IL1RN, IL33, IL36A, IL6ST, ILDR1, ILDR2, ILF2, ILF3, ILK, IMMT, IMPA2, IMPDH2, IMPG2, INF2, INO80, INO80B, INPP1, INPP4A, INPP4B, INPP5A, INPP5D, INPP5E, INS, INSL3, INSM1, INSM2, INSR, INSYN1, INTS12, IPCEF1, IPO4, IPO5, IPO7, IPO9
- IQCC, IQCE, IQCG, IQGAP1, IQGAP2, IQGAP3, IQSEC1, IRAG2, IRAK1, IRF6, IRGQ, IRS2, IRS4, ISLR, ISOC1, ISOC2, IST1, ISYNA1, ITCH, ITFG1, ITGA1, ITGA2, ITGA3, ITGA6, ITGA7, ITGAM, ITGAV, ITGB1, ITGB1BP1, ITGB2, ITGB3, ITGB5, ITGB8, ITIH1, ITIH2, ITIH3, ITIH4, ITIH5, ITLN1, ITLN2, ITM2B, ITM2C, ITPA, ITPKC, ITPR1, ITPR2, ITPR3, ITPRID2, ITSN1, ITSN2
- IVD, IVL, JADE2, JAK1, JCAD, JCHAIN, JPH2, JPH3, JUP, KALRN, KANK3, KARS1, KAT14, KATNIP, KCNG2, KCNH6, KCNJ1, KCNJ5, KCNK13, KCNK5, KCNMA1, KCNQ5, KCNT1, KCP, KCTD12, KCTD3, KCTD8, KDELR1, KDELR2, KDM1A, KDM3B, KDM4C, KDM5A, KDM5C, KDM5D, KDM7A, KEAP1, KHDRBS1, KHK, KHNYN, KIAA0319, KIAA0319L, KIAA1217, KIAA1614, KICS2, KIF11, KIF12, KIF13A, KIF13B, KIF14
- KIF15, KIF18A, KIF18B, KIF1C, KIF20B, KIF21A, KIF23, KIF24, KIF27, KIF3A, KIF3B, KIF3C, KIF4A, KIF4B, KIF5B, KIF5C, KIF6, KIF7, KIF9, KIFAP3, KIFC3, KIRREL1, KL, KLC2, KLC4, KLF11, KLF16, KLF5, KLHDC10, KLHL13, KLHL20, KLHL22, KLHL25, KLHL32, KLHL7, KLHL8, KLK1, KLK10, KLK11, KLK12, KLK13, KLK2, KLK3, KLK5, KLKB1, KMO, KMT2A, KMT2B, KMT2C, KMT2D
- KMT2E, KMT5B, KNG1, KPNA1, KPNA3, KPNA4, KPNA6, KPNB1, KPRP, KRAS, KRCC1, KRIT1, KRR1, KRT1, KRT10, KRT12, KRT13, KRT14, KRT15, KRT16, KRT17, KRT18, KRT19, KRT2, KRT20, KRT24, KRT28, KRT3, KRT31, KRT33B, KRT34, KRT36, KRT37, KRT38, KRT5, KRT6A, KRT6B, KRT6C, KRT7, KRT71, KRT73, KRT74, KRT75, KRT76, KRT77, KRT78, KRT79, KRT8, KRT80, KRT83
- KRT84, KRT86, KRT9, KRTAP4-4, KTN1, KYAT1, KYNU, L1TD1, L3MBTL4, LAIR1, LAIR2, LAMA1, LAMA2, LAMA3, LAMA5, LAMB1, LAMB2, LAMC1, LAMP1, LAMP2, LAMTOR1, LAMTOR2, LAMTOR3, LAMTOR4, LAMTOR5, LANCL1, LANCL2, LAP3, LAPTM4A, LAPTM4B, LARP1, LARP4B, LARS1, LARS2, LASP1, LBP, LCAT, LCK, LCMT1, LCN1, LCN2, LCP1, LDB1, LDB2, LDHA, LDHAL6B, LDHB, LDLRAP1, LEPROT, LGALS1
- LGALS3, LGALS3BP, LGALS4, LGALS7B, LGALS8, LGALS9, LGI2, LGMN, LHPP, LIFR, LILRB4, LIMCH1, LIME1, LIMS1, LIN7C, LITAF, LIX1L, LLGL2, LMAN2, LMBRD1, LMNA, LMNB1, LMO7, LMTK2, LNPEP, LONRF1, LPAR2, LPCAT2, LPIN1, LPL, LPP, LRATD2, LRBA, LRCH1, LRG1, LRIF1, LRP1, LRP1B, LRP2, LRP3, LRP6, LRPPRC, LRRC10, LRRC15, LRRC30, LRRC43, LRRC45, LRRC47, LRRC56, LRRC57
- LRRC59, LRRC75A, LRRC8A, LRRC8C, LRRC8E, LRRFIP1, LRRIQ1, LRRK2, LRRN4, LRRTM2, LRSAM1, LSM14B, LSR, LSS, LTA4H, LTBP2, LTBP4, LTF, LUM, LUZP1, LVRN, LY6D, LY6G6C, LY9, LYN, LYPLA1, LYPLA2, LYPLAL1, LYST, LYVE1, LYZ, LZTS2, MAB21L2, MAB21L4, MACC1, MACF1, MACO1, MACROH2A1, MACROH2A2, MAD1L1, MAEA, MAFF, MAGI1, MAGI3, MAL2, MAMDC2, MAN1A1, MAN1B1, MAN1C1, MAN2A1
- MAN2A2, MAN2B1, MAN2B2, MAN2C1, MANBA, MAP1A, MAP1B, MAP2, MAP2K1, MAP2K2, MAP2K3, MAP2K4, MAP3K1, MAP3K15, MAP3K19, MAP3K7, MAP3K9, MAP4, MAP4K3, MAP4K4, MAP6, MAP7D2, MAP7D3, MAPK1, MAPK13, MAPK14, MAPK3, MAPK9, MAPKAP1, MAPKBP1, MAPRE1, MAPT, MARCKS, MARCKSL1, MARK2, MARS1, MARVELD3, MASP1, MASP2, MAST2, MAT2A, MAT2B, MATN3, MATR3, MB, MBD5, MBLAC2, MBP, MBTPS1, MCCC2
- MCEMP1, MCF2, MCF2L, MCF2L2, MCM3AP, MCM7, MCOLN1, MCTS1, MDC1, MDH1, MDH2, MDN1, MDP1, ME1, MEAK7, MECOM, MED12L, MED13, MED14, MEF2C, MEGF8, MEGF9, MELTF, MEMO1, MEN1, MEPE, MET, METAP1, METAP2, METRNL, METTL6, MFAP4, MFGE8, MFN1, MFSD12, MFSD4A, MFSD6, MFSD8, MGA, MGAM, MGAT1, MGAT4A, MGAT5, MGAT5B, MGLL, MGMT, MGRN1, MGST1, MICAL1, MICAL3